heme degradation I

Organisms with evidence: Glycine max
Source: PlantCyc 17.0

Identifier: PWY-5874
Pathway class: Heme Degradation
References: PMID 17076701, 10467099, 4378982, 7929092, 3029864, 8033927, 14637193, 18338802

Summary:
The heme degradation pathway in animals ensures the recycling of iron. The first enzyme in this pathway, heme oxygenase, catayzes the opening of the tetrapyrrole macrocycle of protoheme IX, forming biliverdin-IX-α, Fe2+, and carbon monoxide. The enzyme, which uses heme as both a substrate and a cofactor, has been purified from humans and crystalized [PMID 10467099].17076701 biliverdin-IX-α is then reduced to bilirubin by biliverdin reductase. This cytosolic enzyme was originally discovered in Guinea pig liver [PMID 4378982], and has been characterized from several mammals, including rat and humans [PMID 8424666, 8631357]. Two forms of biliverdin-IX α reductase and two forms of biliverdin-IX β reductase have been purified from human liver [PMID 7929092]. Bilirubin is an erfective chain-breaking antioxidant in vitro [PMID 3029864], although has been questioned whether if fulfills this role in vivo [PMID 8033927]. Proposed roles for bilirubin in vivo include a scavenger of nitric oxide [PMID 14637193] and an endogenous modulator of neurotrophin redox signaling [PMID 18338802]. Bilirubin is secreted into the bile, and eventually excreted. It should be noted that while most of the bilirubin in adult humans is the α form, it is the β form that predominates in fetal bile. Other enzymes are responsible for the degradation of the β form [PMID 7929092, 8799475]..

Steps:
1. protoheme + 3 dioxygen + 3 reduced [NADPH-hemoprotein reductase] + 2 H+ => (Z,Z)-biliverdin-IX α + Fe2+ + carbon monoxide + 3 oxidized [NADPH-hemoprotein reductase] + 3 H2O (EC 1.14.14.18; HEME-OXYGENASE-DECYCLIZING-RXN)
   enzyme: heme oxygenase (decyclizing) [Arabidopsis thaliana], encoded by AT2G26670, AT1G69720, AT1G58300
   enzyme: heme oxygenase [Zea mays], encoded by Zm00001d046492
2. (Z,Z)-biliverdin-IX α + NAD(P)H + H+ => NAD(P)+ + (Z,Z)-bilirubin-IX α (EC 1.3.1.24; BILIVERDIN-REDUCTASE-RXN)
   no enzyme is linked to this step in the database
3. UDP-α-D-glucuronate + (Z,Z)-bilirubin-IX α => C12-β-glucuronosyl-bilirubin-IX α + UDP (EC 2.4.1.17; RXN-19359)
   no enzyme is linked to this step in the database
4. UDP-α-D-glucuronate + C12-β-glucuronosyl-bilirubin-IX α => UDP + bis(β-glucosyluronate)bilirubin-IX α (EC 2.4.1.17; RXN-19361)
   no enzyme is linked to this step in the database
5. UDP-α-D-glucuronate + (Z,Z)-bilirubin-IX α => C8-β-glucuronosyl-bilirubin-IX α + UDP (EC 2.4.1.17; RXN-19358)
   no enzyme is linked to this step in the database
   follows step 2
6. UDP-α-D-glucuronate + C8-β-glucuronosyl-bilirubin-IX α => UDP + bis(β-glucosyluronate)bilirubin-IX α (EC 2.4.1.17; RXN-19360)
   no enzyme is linked to this step in the database

Genes (4): AT2G26670, Zm00001d046492, AT1G69720, AT1G58300
